Receptor: TGFBR3
Organism: Homo sapiens
Protein name: Transforming growth factor beta receptor type 3

Ligands in cell-cell communication lists:
TGFB2 (Transforming growth factor beta-2 proprotein): listed by Baccin 2019 (via LIANA), CellPhoneDB (via LIANA), CellPhoneDB v5, CellTalkDB, Cellinker (via LIANA), ConnectomeDB2025, EMBRACE (via LIANA), Guide to Pharmacology (via LIANA), HPMR (via LIANA), LIANA consensus, LRdb, NicheNet v1, NicheNet v2, OmniPath ligrecextra, Pavlicev 2017, Qiao 2014, Ramilowski 2015, Raredon 2019, connectomeDB2020, iTALK; Signaling by Transforming growth factor; ligand-receptor; secreted ligand; literature supported; stimulation; growth factor; TGFB; PMID 12809600, 11157754, 19842711, 11278442, 10746731, 8041735, 10519421, 9312157
TGFB1 (Transforming growth factor beta-1 proprotein): listed by Baccin 2019 (via LIANA), CellPhoneDB (via LIANA), CellPhoneDB v5, CellTalkDB, Cellinker (via LIANA), ConnectomeDB2025, EMBRACE (via LIANA), Guide to Pharmacology (via LIANA), LIANA consensus, LRdb, NicheNet v1, NicheNet v2, OmniPath ligrecextra, Pavlicev 2017, Qiao 2014, Ramilowski 2015, Raredon 2019, connectomeDB2020, iTALK; Signaling by Transforming growth factor; ligand-receptor; secreted ligand; literature supported; stimulation; growth factor; TGFB; PMID 7935686, 11382746, 19842711, 10519421, 11323414, 11278442, 9312157, 8106553
TGFB3 (Transforming growth factor beta-3 proprotein): listed by Baccin 2019 (via LIANA), CellPhoneDB (via LIANA), CellPhoneDB v5, CellTalkDB, Cellinker (via LIANA), ConnectomeDB2025, EMBRACE (via LIANA), Guide to Pharmacology (via LIANA), LIANA consensus, LRdb, NicheNet v1, NicheNet v2, OmniPath ligrecextra, Pavlicev 2017, Ramilowski 2015, Raredon 2019, connectomeDB2020, iTALK; Signaling by Transforming growth factor; ligand-receptor; secreted ligand; literature supported; stimulation; growth factor; TGFB; PMID 11382746, 19842711
INHA (Inhibin alpha chain): listed by Baccin 2019 (via LIANA), CellPhoneDB (via LIANA), CellTalkDB, Cellinker (via LIANA), ConnectomeDB2025, EMBRACE (via LIANA), LIANA consensus, LRdb, NicheNet v1, NicheNet v2, OmniPath ligrecextra, Qiao 2014, Ramilowski 2015, connectomeDB2020, iTALK; secreted ligand; literature supported; inhibition; PMID 12493742, 10746731
INHBA (Inhibin beta A chain): listed by Baccin 2019 (via LIANA), CellTalkDB, Cellinker (via LIANA), ConnectomeDB2025, EMBRACE (via LIANA), LIANA consensus, LRdb, NicheNet v1, NicheNet v2, OmniPath ligrecextra, Ramilowski 2015, connectomeDB2020, iTALK; secreted ligand; literature supported; predicted; PMID 10746731
FGF1 (Fibroblast growth factor 1): listed by CellPhoneDB (via LIANA), CellTalkDB, LIANA consensus, NicheNet v1; predicted; PMID 32103204
D-Mannose: listed by MetaLinksDB; metabolite binding; score 795
FGF2 (Fibroblast growth factor 2): listed by ConnectomeDB2025; PMID 24216509
FGFR4 (Fibroblast growth factor receptor 4): listed by CellPhoneDB v5; receptor-receptor
INHBB (Inhibin beta B chain): listed by ConnectomeDB2025; PMID 10746731
L-Fucose: listed by MetaLinksDB; metabolite binding; score 795